Reaction: O2 + Reduced rubredoxin + Alkane <-> H2O + Oxidized rubredoxin + Primary alcohol (SABIO-RK)
Pathways: Fatty acid metabolism
KEGG Reaction: R02281